A drug

## Properties
Formula: C14H18N4O3. HCl
Exact mass: 326.1146
Mol weight: 326.78

## Efficacy
Antibacterial, Folic acid biosynthesis inhibitor

## Diseases
Uncomplicated urinary tract infections

## Targets
dihydrofolate reductase

## Pathways of the targets
One carbon pool by folate (ko00670)
Folate biosynthesis (ko00790)

## Interactions
CYP inhibition: CYP2C8

## Class
Antibacterial
DG01581  Trimethoprim antibacterial
Metabolizing enzyme inhibitor
DG01641  CYP2C8 inhibitor

The drug described above: Trimethoprim hydrochloride
KEGG drug D11085
Also called: Primsol (TN); Trimpex (TN)

## Classification
Anatomical Therapeutic Chemical (ATC) classification > J ANTIINFECTIVES FOR SYSTEMIC USE > J01 ANTIBACTERIALS FOR SYSTEMIC USE > J01E SULFONAMIDES AND TRIMETHOPRIM > J01EA Trimethoprim and derivatives > J01EA01 Trimethoprim
Drug groups > Antibacterial > DG01581  Trimethoprim antibacterial > DG00595  Trimethoprim
Drug groups > Metabolizing enzyme inhibitor > DG01641  CYP2C8 inhibitor > DG00595  Trimethoprim
Antimicrobials > Antibacterials > Folic acid biosynthesis inhibitor > Trimethoprim
Drug metabolizing enzymes and transporters [br08309.html] > Drug metabolizing enzymes

## Comment
ATC code: J01EA01
Chemical structure group: DG00595
Product (DG00595): D00145<US>
Product (mixture): D11086<US>

## Cross-references
CAS: 60834-30-2
PubChem: 375581032
